# GFRA3
Organism: Homo sapiens
Protein name: GDNF family receptor alpha-3

Ligands in cell-cell communication lists:
- ARTN (Artemin): listed by Baccin 2019 (via LIANA), CellTalkDB, Cellinker (via LIANA), ConnectomeDB2025, HPMR (via LIANA), LRdb, NicheNet v1, NicheNet v2, OmniPath ligrecextra, Qiao 2014, Ramilowski 2015, connectomeDB2020, iTALK; secreted ligand; literature supported; stimulation; PMID 9883723, 30853893, 16765900, 11544105, 31535977
- NRTN (Neurturin): listed by CellTalkDB, LIANA consensus, LRdb, NicheNet v1, NicheNet v2, OmniPath ligrecextra; predicted; PMID 32196115
- PSPN (Persephin): listed by CellTalkDB, LIANA consensus, LRdb, NicheNet v1, NicheNet v2, OmniPath ligrecextra; predicted; PMID 32196115
- GDNF (Glial cell line-derived neurotrophic factor): listed by CellTalkDB, LIANA consensus, LRdb, NicheNet v1, OmniPath ligrecextra; predicted; PMID 32196115
- RET (Proto-oncogene tyrosine-protein kinase receptor Ret): listed by Cellinker (via LIANA), NicheNet v1, NicheNet v2; predicted
- D-Mannose: listed by MetaLinksDB; metabolite binding; score 800
- PIK3CB (Phosphatidylinositol 4,5-bisphosphate 3-kinase catalytic subunit beta isoform): listed by NicheNet v1; predicted